SERPINB13 (Homo sapiens): relations recorded in Comparative Toxicogenomics Database
Pathway Commons computed the links between genes from records about chemicals. Many just mean that two genes share a chemical or a treatment in the cited papers.

SERPINB13 has its expression controlled by TGFB1 [PMID 30165855].
SERPINB13 is affected by 1-chloro-2,4-dinitrobenzene; 17beta-estradiol [PMID 30165855]; 2,3,7,8-tetrachlorodibenzodioxine [PMID 23152189]; Arsenic [PMID 32525701]; CGP 52608 [PMID 28238834]; Lactic Acid [PMID 30851411]; S-(1,2-dichlorovinyl)-L-cysteine [PMID 35811015]; benzo[a]pyrene [PMID 27901495]; bisphenol A [PMID 31601247]; calcitriol [PMID 16002434]; cobalt dichloride [PMID 19376846]; lipopolysaccharide [PMID 35811015]; nickel atom [PMID 25583101]; silicon dioxide [PMID 25351596].
SERPINB13 is in a complex with RORA.